DNAAF3: pathway-derived functional interactions
Reactome functional interaction network. Organism: Homo sapiens.

- DNAAF3 is acted on by [expression control] CTCF, EP300.